Regulator: NFE2
Type: protein
Organism: Homo sapiens
Identifier: Q16621
Protein name: Transcription factor NF-E2 45 kDa subunit

Targets:
- NFE2 increases the expression of HBB by transcriptional regulation (indirect). PMID 16287851
- NFE2 increases the expression of HBD by transcriptional regulation (indirect). PMID 16287851
- NFE2 increases the expression of HBE1 by transcriptional regulation (indirect). PMID 16287851
- NFE2 increases the expression of HBG1 by transcriptional regulation (indirect). PMID 16287851
- NFE2 increases the expression of HBG2 by transcriptional regulation (indirect). PMID 16287851